MNXR198812: Acid phosphatase (FMN)

Reaction: FMN (MNXM1364147) + H2O (WATER) = 3 H(+) (MNXM1) + riboflavin (MNXM270) + phosphate (MNXM9)
Mass and charge balanced.
Compounds:
- FMN (MNXM1364147; chebi:17621), C17H21N4O9P, charge 0, SMILES CC1=C(C)C=C2C(=C1)N=C1C(=O)NC(=O)N=C1N2C[C@H](O)[C@H](O)[C@H](O)COP(=O)(O)O
- H2O (WATER; mnx:WATER), H2O, charge 0, SMILES [H]O[H]
- H(+) (MNXM1; mnx:PROTON), H, charge 1, SMILES [H+]
- riboflavin (MNXM270; chebi:57986), C17H19N4O6, charge -1, SMILES CC1=C(C)C=C2C(=C1)N=C1C(=O)[N-]C(=O)N=C1N2C[C@H](O)[C@H](O)[C@H](O)CO
- phosphate (MNXM9; chebi:43474), HO4P, charge -2, SMILES [H]OP(=O)([O-])[O-]
EC numbers: 3.1.3.-; 3.1.3.102 (FMN hydrolase); 3.1.3.104 (5-amino-6-(5-phospho-D-ribitylamino)uracil phosphatase); 3.1.3.2 (acid phosphatase)

The same reaction in each source database:
- BiGG ACP1_FMN (Acid phosphatase (FMN)): Phosphate + Riboflavin C17H20N4O6 = FMN C17H19N4O9P + H2O H2O
- BiGG ACP1e (Acid phosphatase extracellular secreted): Phosphate + Riboflavin C17H20N4O6 = H2O H2O + FMN C17H19N4O9P
- BiGG ACP1p (Acid phosphatase (FMN)): Phosphate + Riboflavin C17H20N4O6 = H2O H2O + FMN C17H19N4O9P
- BiGG FMNACP_h (FMN acid phosphatase): Phosphate + Riboflavin C17H20N4O6 = H2O H2O + FMN C17H19N4O9P
- KEGG R00548 (riboflavin-5-phosphate phosphohydrolase): FMN + H2O <=> Riboflavin + Orthophosphate
- SABIO-RK 964: H2O + Riboflavin-5-phosphate = Phosphate + Riboflavin
- ModelSEED rxn00391 (riboflavin-5-phosphate phosphohydrolase (acid optimum); FMN hydrolase; R00548; Riboflavin-5-phosphate phosphohydrolase (acid optimum); acid phosphatase (FMN); acid phosphatase, (secreted); acidphosphatase-FMN): H2O + FMN = Phosphate + H+ + Riboflavin
- ModelSEED rxn30337 (acid phosphatase, extracellular (secreted); ACP1e; FMN hydrolase; Riboflavin-5-phosphate phosphohydrolase (acid optimum); acid phosphatase (FMN); acid phosphatase, (secreted); acidphosphatase-FMN; riboflavin-5-phosphate phosphohydrolase (acid optimum)): H2O + FMN = Phosphate + H+ + Riboflavin
- ModelSEED rxn32581 (Riboflavin-5-phosphate phosphohydrolase (acid optimum); FMN hydrolase; acid phosphatase (FMN); acid phosphatase, (secreted); acidphosphatase-FMN; riboflavin-5-phosphate phosphohydrolase (acid optimum); rxn583_v): H2O + FMN = Phosphate + H+ + Riboflavin
- ModelSEED rxn38689 (FMN hydrolase; RXNBWI-1.d; Riboflavin-5-phosphate phosphohydrolase (acid optimum); acid phosphatase (FMN); acid phosphatase, (secreted); acidphosphatase-FMN; riboflavin-5-phosphate phosphohydrolase (acid optimum)): H2O + FMN = Phosphate + H+ + Riboflavin
- VMH ACP1_FMN_: Water + FMN => hydrogenphosphate + Riboflavin
- VMH FMNALKPle: Water + FMN => hydrogenphosphate + Riboflavin
